Pathway figure: During the initial stages of ischemia, cardiomyocytes tend to undergo apoptosis more frequently, whereas necroptosis is more prevalent during reperfusion
Paper: BAK and BAX: Therapeutic Targets for Acute Myocardial Infarction and Myocardial Ischemia-Reperfusion Injury. Zejun Xu, et al. Biology (Basel). 2026 Jan;15(1). PMC12784964, F4
Candidate Homo sapiens genes, from OCR of the figure and alias matching: BCL2, MCL1, BAX, MLKL
Candidate Mus musculus genes, from OCR of the figure and alias matching: Bcl2, Mcl1, Bax, Mlkl

Caption: During the initial stages of ischemia, cardiomyocytes tend to undergo apoptosis more frequently, whereas necroptosis is more prevalent during reperfusion. In ischemia, an influx of Ca2+ and the production of a large amount of ROS induce a reduction in the amount or activities of anti-apoptotic proteins such as BCL2 or MCL1 and an increase in pro-apoptotic proteins, leading to apoptosis. However, during reperfusion, the activation of the RIP1/RIP3 pathway induces the phosphorylation and translocation of MLKL to mitochondria, resulting in the degradation of MCL1. This triggers the opening of the MPTP, as well as the BAK/BAX-dependent MOMP, ultimately leading to necroptosis
